# ent-Copalyl diphosphate
KEGG compound C06089
Also called: (-)-Copalyl diphosphate

[Properties]
Formula: C20H36O7P2
Exact mass: 450.1936
Mol weight: 450.44

[Reactions]
Geranylgeranyl diphosphate <=> ent-Copalyl diphosphate (R02068, EC 5.5.1.13)
ent-Copalyl diphosphate <=> ent-Kaurene + Diphosphate (R05092, EC 4.2.3.19)
ent-Copalyl diphosphate <=> ent-Cassa-12,15-diene + Diphosphate (R09119, EC 4.2.3.28)
ent-Copalyl diphosphate <=> (+)-Sandaracopimaradiene + Diphosphate (R09120, EC 4.2.3.29)
ent-Copalyl diphosphate <=> ent-Pimara-8(14),15-diene + Diphosphate (R09121, EC 4.2.3.30)
ent-Copalyl diphosphate <=> ent-Pimara-9(11),15-diene + Diphosphate (R09681, EC 4.2.3.31)
ent-Copalyl diphosphate <=> ent-Isokaurene + Diphosphate (R09903, EC 4.2.3.103)
ent-Copalyl diphosphate <=> ent-Atiserene + Diphosphate (R11850, EC 4.2.3.185)
ent-Copalyl diphosphate <=> Dolabradiene + Diphosphate (R12258, EC 4.2.3.196)
ent-Copalyl diphosphate <=> ent-Beyerene + Diphosphate (R13313, EC 4.2.3.229)

[Pathways]
Diterpenoid biosynthesis (map00904)
Biosynthesis of terpenoids and steroids (map01062)
Biosynthesis of plant hormones (map01070)
Metabolic pathways (map01100)
Biosynthesis of secondary metabolites (map01110)

[Modules]
Gibberellin A12 biosynthesis, plants, GAPP => GA12 (M00927)
Gibberellin A1 biosynthesis, GGPP => GA1 (M00929)

[Classification]
Lipids > PR  Prenol lipids > PR01 Isoprenoids > PR0104 C20 isoprenoids (diterpenes) > PR010403 Labdane and halimane diterpenoids
Phytochemical compounds > Terpenoids > Diterpenoids (C20) > Labdanes

[Cross-references]
PubChem: 8355
ChEBI: 23375 28151
LIPIDMAPS: LMPR0104030001
KNApSAcK: C00000880
PDB-CCD: ECP[PDBj]
J-GLOBAL: J748.296E
